Pathway figure: Novel preliminary metabolomic panel for IHD diagnostics and pathogenesis
Paper: A novel preliminary metabolomic panel for IHD diagnostics and pathogenesis. S. S. Markin, et al. Sci Rep. 2024;14(NA). PMC10834974, F5
Possible Homo sapiens genes, matched automatically to the figure's text: C6, C2, C3, C5

Caption: Significantly changed metabolites and metabolic pathways in the IHD pathogenesis and diagnostics
